Equation: cortisol + 3'-phosphoadenylyl sulfate = cortisol 21-sulfate + adenosine 3',5'-bisphosphate + H(+)
Left side:
- cortisol: CHEBI:17650; formula C21H30O5, charge 0; SMILES C[C@]12CCC(=O)C=C1CC[C@@H]1[C@@H]2[C@@H](O)C[C@@]2(C)[C@H]1CC[C@]2(O)C(=O)CO
- 3'-phosphoadenylyl sulfate [3'-phosphonato-5'-adenylyl sulfate(4−)]: CHEBI:58339; formula C10H11N5O13P2S, charge -4; SMILES Nc1ncnc2c1ncn2[C@@H]1O[C@H](COP(=O)([O-])OS(=O)(=O)[O-])[C@@H](OP(=O)([O-])[O-])[C@H]1O
Right side:
- cortisol 21-sulfate [cortisol 21-sulfate(1−)]: CHEBI:57782; formula C21H29O8S, charge -1; SMILES C[C@]12CCC(=O)C=C1CC[C@@H]1[C@@H]2[C@@H](O)C[C@@]2(C)[C@H]1CC[C@]2(O)C(=O)COS(=O)(=O)[O-]
- adenosine 3',5'-bisphosphate [adenosine 3',5'-bismonophosphate(4−)]: CHEBI:58343; formula C10H11N5O10P2, charge -4; SMILES Nc1ncnc2c1ncn2[C@@H]1O[C@H](COP(=O)([O-])[O-])[C@@H](OP(=O)([O-])[O-])[C@H]1O
- H(+) [hydron]: CHEBI:15378; formula H, charge 1; SMILES [H+]
Reaction SMILES (left to right): [H][C@@]12CC[C@](O)(C(=O)CO)[C@@]1(C)C[C@H](O)[C@@]1([H])[C@@]2([H])CCC2=CC(=O)CC[C@@]21C.NC1=NC=NC2=C1N=CN2[C@@H]1O[C@H](COP(=O)([O-])OS(=O)(=O)[O-])[C@@H](OP(=O)([O-])[O-])[C@H]1O>>[H][C@@]12CC[C@](O)(C(=O)COS(=O)(=O)[O-])[C@@]1(C)C[C@H](O)[C@@]1([H])[C@@]2([H])CCC2=CC(=O)CC[C@@]21C.NC1=NC=NC2=C1N=CN2[C@@H]1O[C@H](COP(=O)([O-])[O-])[C@@H](OP(=O)([O-])[O-])[C@H]1O.[H+]
Status: approved, chemically balanced.

Literature: PMID:1278101, PMID:6957246

Enzyme classification: EC 2.8.2.18, cortisol sulfotransferase
Gene Ontology function: GO:0047785 cortisol sulfotransferase activity
Cross-references: MetaCyc CORTISOL-SULFOTRANSFERASE-RXN; KEGG R02839
Rhea entry RHEA:11884.
